Sulfur metabolism in an organism that the file does not name
Subsystem of OptFlux repository model iCyp752, a genome-scale metabolic model of an organism that the file does not name. It holds 3 reactions and 3 genes.
The model file names no subsystems; reactions are grouped by the subsystem or pathway that their identifiers have in BiGG, VMH, KEGG or MetaCyc, so a group may be only a fragment of its pathway.

1. 3'-Phospho-5'-adenylyl sulfate 3'(2')-phosphohydrolase (rxn00360), EC 3.1.3.7
   H2O + 3-phosphoadenylylsulfate → H+ + Phosphate + APS  (cytosol)
   Genes: PCC8801_2491

2. adenosine 3',5'-bisphosphate,sulfite:oxidized-thioredoxin oxidoreductase (rxn05239), EC 1.8.4.8
   trdrd + 3-phosphoadenylylsulfate → 2 H+ + Sulfite + trdox + Adenosine 3-5-bisphosphate  (cytosol)
   Genes: PCC8801_0262

3. thiosulfate:cyanide sulfurtranserase (rxn01416), EC 2.8.1.1
   HCN + H2S2O3 ⇌ Sulfite + Thiocyanate  (cytosol)
   Genes: PCC8801_4279